Organism: Rhizopus oryzae (Mucormycosis agent) (Rhizopus arrhizus var. delemar)

Member: Endo-1,4-beta-xylanase 1, gene xyn1, UniProt W0HFK8, EC 3.2.1.8
  Endohydrolysis of (1->4)-beta-D-xylosidic linkages in xylans. PMID:24760228
  Location: Secreted
  Function: Endo-1,4-beta-xylanase involved in the hydrolysis of xylan, a major structural heterogeneous polysaccharide found in plant biomass representing the second most abundant polysaccharide in the biosphere, after cellulose.
Member: Endo-1,4-beta-xylanase 2, gene xyn2, UniProt W0HJ53, EC 3.2.1.8
  Endohydrolysis of (1->4)-beta-D-xylosidic linkages in xylans. PMID:24760228
  Location: Secreted
  Function: Endo-1,4-beta-xylanase involved in the hydrolysis of xylan, a major structural heterogeneous polysaccharide found in plant biomass representing the second most abundant polysaccharide in the biosphere, after cellulose.

Pathway: xylan degradation (glycan degradation) in Rhizopus oryzae (Mucormycosis agent) (Rhizopus arrhizus var. delemar).
